Organisms with evidence: Chromobacterium violaceum ATCC 12472, Streptomyces sp. TP-A0274, Nonomuraea longicatena
Source: MetaCyc
The source copy stores no step order; order and directions below are inferred from shared metabolites.

Reaction steps:
1. L-tryptophan + oxygen => H+ + 2-imino-3-(indol-3-yl)propanoate + hydrogen peroxide (EC 1.4.3.23)
   enzyme: L-tryptophan oxidase [Chromobacterium violaceum], encoded by vioA (CV_3274); cofactors: FAD
   enzyme: L-tryptophan oxidase, gene not recorded (protein L-amino acid oxidase)
   enzyme: L-tryptophan oxidase [Streptomyces sp. TP-A0274], encoded by staO (Q83WG4)
   enzyme: L-tryptophan oxidase [Nonomuraea longicatena], encoded by nokA
2. 2 2-imino-3-(indol-3-yl)propanoate + hydrogen peroxide => N-[2-(carboxylatoamino)-1,2-bis(1H-indol-3-yl)ethyl]carbamate + 2 H2O (EC 1.21.98.2)
   enzyme: N-[2-(carboxylatoamino)-1,2-bis(1H-indol-3-yl)ethyl]carbamate synthase [Chromobacterium violaceum], encoded by vioB (CV_3273); cofactors: heme b, Fe2+
   enzyme: chromopyrrolic acid synthase, gene not recorded
   enzyme: chromopyrrolate synthase [Streptomyces sp. TP-A0274], encoded by staD (Q8GRF3); cofactors: heme b
   enzyme: chromopyrrolic acid synthase [Nonomuraea longicatena], encoded by nokB
3. N-[2-(carboxylatoamino)-1,2-bis(1H-indol-3-yl)ethyl]carbamate + H+ <=> chromopyrrolate + ammonium (spontaneous)
4. chromopyrrolate + 2 oxygen + 2 NADH + 4 H+ => K-252c + 2 CO2 + 3 H2O + 2 NAD+
   enzyme: StaC monooxygenase [Streptomyces sp. TP-A0274], encoded by staC (A3KBE8); cofactors: FAD
   enzyme: K252c synthase [Streptomyces sp. TP-A0274], encoded by staP (Q83WG3); cofactors: heme b
   enzyme: K252c synthase, gene not recorded (protein cytochrome P-450 NokC)
   enzyme: NokD monooxygenase, gene not recorded
   enzyme: NokD monooxygenase [Nonomuraea longicatena], encoded by nokC, nokD
5. K-252c + dTDP-L-ristosamine => H+ + holyrine A + dTDP (EC 2.4.1.-)
   enzyme: K252c N-glycosyltransferase [Streptomyces sp. TP-A0274], encoded by staG (Q83WG5)
6. holyrine A + oxygen + a reduced unknown electron carrier => holyrine B + H2O + an oxidized unknown electron carrier
   enzyme: holyrine A monooxygenase [Streptomyces sp. TP-A0274], encoded by staN (Q83WG6)
7. holyrine B => 3'-O-demethyl-4'-N-demethyl-staurosporine + H2O
   enzyme: holyrine B dehydratase [Streptomyces sp. TP-A0274], encoded by staN (Q83WG6)
8. S-adenosyl-L-methionine + 3'-O-demethyl-4'-N-demethyl-staurosporine => 3'-O-demethyl-staurosporine + S-adenosyl-L-homocysteine + H+ (EC 2.1.1.-)
   enzyme: 3'-O-demethyl-4'-N-demethyl-staurosporine methyltransferase [Streptomyces sp. TP-A0274], encoded by staMA (Q83WG2)
9. S-adenosyl-L-methionine + 3'-O-demethyl-staurosporine => staurosporine + S-adenosyl-L-homocysteine + H+ (EC 2.1.1.139)
   enzyme: 3'-O-demethyl-staurosporine methyltransferase [Streptomyces sp. TP-A0274], encoded by staMB (Q83WF7)

Genes (14): vioA, staO, nokA, vioB, staD, nokB, staC, staP, nokC, nokD, staG, staN, staMA, staMB

This is the pathway staurosporine biosynthesis

Identifier: PWY-6346
Pathway class: Antibiotic Biosynthesis
Expected taxonomic range: Actinobacteria
